Sulfotransferase 1A3/1A4 (SULT1A3, UniProt P50224)

Organism: Homo sapiens
Copies in the complex: 2

Reactions catalysed:
Acetaminophen + Phosphoadenosine phosphosulfate => Paracetamol sulfate + Adenosine 3',5'-diphosphate

Function:
Sulfotransferase that utilizes 3'-phospho-5'-adenylyl sulfate (PAPS) as sulfonate donor to catalyze the sulfate conjugation of phenolic monoamines (neurotransmitters such as dopamine, norepinephrine and serotonin) and phenolic and catechol drugs.